Source: MetaCyc pathway diagram

Processes:
1. cholesterol + O2 => cholest-5-en-3-one + hydrogen peroxide
   catalysed by: ChoB
2. cholest-5-en-3-one => cholest-4-en-3-one
   catalysed by: HsdD; ChoB
3. O2 + cholest-4-en-3-one + NADH + H+ => (25S)-26-hydroxycholest-4-en-3-one + H2O + NAD+
4. NADH + O2 + H+ + (25S)-26-hydroxycholest-4-en-3-one => (25S)-26-oxocholest-4-en-3-one + 2 H2O + NAD+
5. O2 + NADH + (25S)-26-oxocholest-4-en-3-one => (25S)-3-oxocholest-4-en-26-oate + H2O + NAD+
6. coenzyme A + (25S)-3-oxocholest-4-en-26-oate + ATP => (25S)-3-oxocholest-4-en-26-oyl-CoA + AMP + diphosphate
   catalysed by: medium-chain acyl-CoA synthetase [peroxisomal membrane]; Rv3515c; 3-oxocholest-4-en-26-oate–CoA ligase
7. (25S)-3-oxocholest-4-en-26-oyl-CoA + A => A(H2) + 3-oxocholest-4,24-dien-26-oyl-CoA
   catalysed by: 3-oxocholest-4-en-26-oyl-CoA dehydrogenase (MT3608, MT3609)
8. 3-oxocholest-4,24-dien-26-oyl-CoA + H2O => 24-hydroxy-3-oxocholest-4-en-26-oyl-CoA
   catalysed by: Rv3516
9. NAD+ + 24-hydroxy-3-oxocholest-4-en-26-oyl-CoA => 3,24-dioxocholest-4-en-26-oyl-CoA + H+ + NADH
10. coenzyme A + 3,24-dioxocholest-4-en-26-oyl-CoA => propanoyl-CoA + 3-oxochol-4-en-24-oyl-CoA
11. A + 3-oxochol-4-en-24-oyl-CoA => A(H2) + 3-oxochol-4,22-dien-24-oyl-CoA
   catalysed by: Rv3573c
12. 3-oxochol-4,22-dien-24-oyl-CoA + H2O => 22-hydroxy-3-oxochol-4-en-24-oyl-CoA
13. 22-hydroxy-3-oxochol-4-en-24-oyl-CoA + NAD+ => H+ + 3,22-dioxochol-4-en-24-oyl-CoA + NADH
14. coenzyme A + 3,22-dioxochol-4-en-24-oyl-CoA => 3-oxo-4-pregnene-20-carboxyl-CoA + acetyl-CoA
   catalysed by: 3-ketoacyl-CoA thiolase / 3-oxoacyl CoA thiolase; 3-ketoacyl-CoA thiolase, peroxisomal [peroxisome]
15. A + 3-oxo-4-pregnene-20-carboxyl-CoA => A(H2) + 3-oxo-4,17-pregnadiene-20-carboxyl-CoA
   catalysed by: 3-oxo-23,24-bisnorchol-4-en-22-oyl-CoA dehydrogenase (06520, 06530); 3-oxo-23,24-bisnorchol-4-en-22-oyl-CoA dehydrogenase (Rv3543c, Rv3544c)
16. H2O + 3-oxo-4,17-pregnadiene-20-carboxyl-CoA => 17-hydroxy-3-oxo-4-pregnane-20-carboxyl-CoA
   catalysed by: 3-oxo-23,24-bisnorchol-4,17(20)-dien-22-oyl-CoA hydratase (06550, 06540)
17. 17-hydroxy-3-oxo-4-pregnane-20-carboxyl-CoA => propanoyl-CoA + androst-4-ene-3,17-dione
   catalysed by: MT3644; 06560
18. A + androst-4-ene-3,17-dione => A(H2) + androsta-1,4-diene-3,17-dione
   catalysed by: TesH; KSTD1; KstD (needs or is activated by 17-β-hydroxy-5-α-androstan-3-one)
19. NADH + H+ + O2 + androsta-1,4-diene-3,17-dione => NAD+ + 9α-hydroxyandrosta-1,4-diene-3,17-dione + H2O
   catalysed by: 3-ketosteroid 9α-hydroxylase complex (KshA, KshB) (needs or is activated by Fe2+, a [2Fe-2S] iron-sulfur cluster, FAD, a Rieske [2Fe-2S] iron-sulfur cluster) (inhibited by o-phenanthroline, Zn2+); 3-ketosteroid 9α-hydroxylase reductase component; 3-ketosteroid 9α-hydroxylase (KshA, KshB)
20. 9α-hydroxyandrosta-1,4-diene-3,17-dione => 3-hydroxy-9,10-secoandrosta-1,3,5(10)-triene-9,17-dione
21. O2 + FMNH2 + 3-hydroxy-9,10-secoandrosta-1,3,5(10)-triene-9,17-dione => H+ + 3,4-dihydroxy-9,10-secoandrosta-1,3,5(10)-triene-9,17-dione + H2O + FMN
   catalysed by: HsaA
22. 3,4-dihydroxy-9,10-secoandrosta-1,3,5(10)-triene-9,17-dione + O2 => (1E,2Z)-3-hydroxy-5,9,17-trioxo-4,5:9,10-disecoandrosta-1 (10),2-dien-4-oate + H+
   catalysed by: TesB; HsaC
23. (1E,2Z)-3-hydroxy-5,9,17-trioxo-4,5:9,10-disecoandrosta-1 (10),2-dien-4-oate + H2O => 3-[(3aS,4S,7aS)-7a-methyl-1,5-dioxo-octahydro-1H-inden-4-yl]propanoate + H+ + (2Z,4Z)-2-hydroxyhexa-2,4-dienoate
   catalysed by: TesD; HsaD
24. coenzyme A + 3-[(3aS,4S,7aS)-7a-methyl-1,5-dioxo-octahydro-1H-inden-4-yl]propanoate + ATP => AMP + 3-[(3aS,4S,7aS)-7a-methyl-1,5-dioxo-octahydro-1H-inden-4-yl]propanoyl-CoA + diphosphate
   catalysed by: medium-chain acyl-CoA synthetase [peroxisomal membrane]; ro04595; Rv3561
25. H+ + 3-[(3aS,4S,7aS)-7a-methyl-1,5-dioxo-octahydro-1H-inden-4-yl]propanoyl-CoA + NADPH => 5-hydroxy-3-[(3aS,4S,5R,7aS)-7a-methyl-1,5-dioxo-octahydro-1H-inden-4-yl]propanoyl-CoA + NADP+
26. A + 5-hydroxy-3-[(3aS,4S,5R,7aS)-7a-methyl-1,5-dioxo-octahydro-1H-inden-4-yl]propanoyl-CoA => A(H2) + (2E)-3-[(3aS,4S,5R,7aS)-5-hydroxy-7a-methyl-1-oxo-octahydro-1H-inden-4-yl]prop-2-enoyl-CoA
   catalysed by: 07030; Rv3560c
27. H2O + (2E)-3-[(3aS,4S,5R,7aS)-5-hydroxy-7a-methyl-1-oxo-octahydro-1H-inden-4-yl]prop-2-enoyl-CoA => 3-[(3aS,4S,5R,7aS)-5-hydroxy-7a-methyl-1-oxo-octahydro-1H-inden-4-yl]-3-hydroxypropanoyl-CoA
28. NAD+ + 3-[(3aS,4S,5R,7aS)-5-hydroxy-7a-methyl-1-oxo-octahydro-1H-inden-4-yl]-3-hydroxypropanoyl-CoA => H+ + NADH + 3-[(3aS,4S,5R,7aS)-5-hydroxy-7a-methyl-1-oxo-octahydro-1H-inden-4-yl]-3-oxopropanoyl-CoA
29. H2O + 3-[(3aS,4S,5R,7aS)-5-hydroxy-7a-methyl-1-oxo-octahydro-1H-inden-4-yl]-3-oxopropanoyl-CoA => 3-[(3aS,4S,5R,7aS)-5-hydroxy-7a-methyl-1-oxo-octahydro-1H-indene-4-carboxylate + acetyl-CoA
30. (2Z,4Z)-2-hydroxyhexa-2,4-dienoate + H2O => (S)-4-hydroxy-2-oxohexanoate
   catalysed by: HsaE; TesE
31. (S)-4-hydroxy-2-oxohexanoate => pyruvate + 1-propanal
   catalysed by: HsaF; TesG
32. NADH + propanoyl-CoA + H+ <=> 1-propanal + NAD+ + coenzyme A
   catalysed by: HsaG; TesF; PduP; acetaldehyde dehydrogenase

This is the pathway superpathway of cholesterol degradation I (cholesterol oxidase)

Identifier: PWY-6928
